# ADRB2-MARCHF2 complex

Organism: Homo sapiens
Source: CORUM
Cell line: HEK-293 cells
Purification: mass spectrometry studies of complexes
Reference: PMID 23166351

Subunits (2):
- ADRB2 (adrenoceptor beta 2): Beta-2 adrenergic receptor
- MARCHF2 (membrane associated ring-CH-type finger 2): E3 ubiquitin-protein ligase MARCHF2

Synonyms: ADRB2-MARCH2 complex
Functions: endocytosis; G protein-coupled receptor signaling pathway; protein ubiquitination; receptor internalization; adrenergic receptor signaling pathway; positive regulation of lysosomal protein catabolic process
Drugs: The E3 ligase MARCH2 interacted with carvedilol-bound beta-2 adrenergic receptor (beta2AR). The association of MARCH2 with internalized beta2ARs was stabilized by carvedilol and did not involve beta-arrestin. In response to beta blocker therapy with carvedilol, MARCH2 E3 ligase activity regulates cell surface beta2AR expression and, consequently, its signaling (PMID: 23166351).
